HLA-DMB (major histocompatibility complex, class II, DM beta)
Signalling relations curated in SPIKE. Organism: Homo sapiens.

Interacts with: CD82 (IP) [PMID 16189514]; HLA-DMA [PMID 9768757]; HLA-DOB (IP) [PMID 16189514]; HLA-DRA (IP) [PMID 16189514]